# vacuolating cytotoxin
KEGG ortholog K11028
Symbol: vacA

Pathways:
  Bacterial secretion system (map03070)
  Epithelial cell signaling in Helicobacter pylori infection (map05120)

Functional classification:
  KEGG Orthology (KO) > Brite Hierarchies > Protein families: signaling and cellular processes > Transporters
  KEGG Orthology (KO) > Brite Hierarchies > Protein families: signaling and cellular processes > Secretion system
  KEGG Orthology (KO) > Brite Hierarchies > Protein families: signaling and cellular processes > Bacterial toxins
  Transporters > Other transporters > Pores ion channels
  Secretion system > Type V secretion system > Autotransporter-1 (AT-1) family
  Bacterial toxins > Type III toxins: Intracellular toxins > Others > Vacuolating cytotoxin
  Bacterial toxins > Type II toxins: Membrane damaging toxins > Pore-forming toxins, Other

Cross-references:
  TC: 1.B.12.6.1

References:
  Fujikawa A et al. Mice deficient in protein tyrosine phosphatase receptor type Z are resistant to gastric ulcer induction by VacA of Helicobacter pylori. Nat Genet 33:375-81 (2003) doi:10.1038/ng1112
  Tegtmeyer N et al. Importance of EGF receptor, HER2/Neu and Erk1/2 kinase signalling for host cell elongation and scattering induced by the Helicobacter pylori CagA protein: antagonistic effects of the vacuolating cytotoxin VacA. Cell Microbiol 11:488-505 (2009) doi:10.1111/j.1462-5822.2008.01269.x
